A biochemical reaction

[Equation]
Daidzein + UDP-glucose <=> Daidzin + UDP

[Compounds]
  UDP (C00015, C9H14N2O12P2)
  UDP-glucose (C00029, C15H24N2O17P2)
  Daidzein (C10208, C15H10O4)
  Daidzin (C10216, C21H20O9)

[Substrate-product pairs]
  UDP / UDP-glucose (RC00005)
  Daidzein / Daidzin (RC00171)

[Pathways]
  Isoflavonoid biosynthesis (map00943)
  Metabolic pathways (map01100)

Name of this reaction: UDP-glucose:isoflavone 7-O-beta-D-glucosyltransferase
KEGG reaction R07720

[Enzymes]
  isoflavone 7-O-glucosyltransferase (EC 2.4.1.170)

[Orthologs]
  isoflavone 7-O-glucosyltransferase (IF7GT, K13263)

[Cross-references]
  RHEA: 56051
